Organism: Shouchella clausii (strain KSM-K16) (Alkalihalobacillus clausii)

Sub-pathway: menaquinol from 1,4-dihydroxy-2-naphthoate
Step 2 of 2: Demethylmenaquinone methyltransferase, gene menG (ABC1886), UniProt Q5WGT4, EC 2.1.1.163
  a 2-demethylmenaquinol + S-adenosyl-L-methionine = a menaquinol + S-adenosyl-L-homocysteine + H(+) [RHEA:42640]
  Evidence for the pathway: by sequence model

Pathway: menaquinone biosynthesis (quinol/quinone metabolism) in Shouchella clausii (strain KSM-K16) (Alkalihalobacillus clausii).
